A KEGG ortholog group

Pathways:
Motor proteins (map04814)

Diseases:
Congenital myasthenic syndrome (H00770)
Celiac disease (H02123)

Functional classification:
KEGG Orthology (KO) > Brite Hierarchies > Protein families: genetic information processing > Membrane trafficking
KEGG Orthology (KO) > Brite Hierarchies > Protein families: signaling and cellular processes > Cytoskeleton proteins
Membrane trafficking > Others > Rho GTPase associated proteins > Rho GTPase-activating proteins
Cytoskeleton proteins > Eukaryotic cytoskeleton proteins > Actin filaments / Microfilaments > Actin-binding proteins > Myosins

Name of this ortholog: myosin IX
KEGG ortholog K10360
Symbol: MYO9

Genes in model organisms:
Homo sapiens (human): MYO9A, MYO9B
Mus musculus (house mouse): Myo9b, Myo9a
Caenorhabditis elegans (nematode): hum-7
Rattus norvegicus (rat): Myo9a, Myo9b
Danio rerio (zebrafish): myo9aa, myo9bl, myo9b

References:
Chieregatti E et al. Myr 7 is a novel myosin IX-RhoGAP expressed in rat brain. J Cell Sci 111 ( Pt 24):3597-608 (1998) PMID:9819351
